ATP:[DNA-directed RNA polymerase] phosphotransferase
KEGG reaction R04358

Equation
ATP + [DNA-directed RNA polymerase] <=> ADP + Phospho-[DNA-directed RNA polymerase]

Compounds
* ATP (C00002, C10H16N5O13P3)
* ADP (C00008, C10H15N5O10P2)
* [DNA-directed RNA polymerase] (C03959)
* Phospho-[DNA-directed RNA polymerase] (C04395)

Substrate-product pairs
* ATP / ADP (RC00002)

Enzymes
* [RNA-polymerase]-subunit kinase (EC 2.7.11.23)

Cross-references
* RHEA: 10219
